Organism: Phocaeicola vulgatus (strain ATCC 8482 / DSM 1447 / JCM 5826 / CCUG 4940 / NBRC 14291 / NCTC 11154) (Bacteroides vulgatus)

Sub-pathway: D-glyceraldehyde 3-phosphate and glycerone phosphate from D-glucose
Step 2 of 4: Glucose-6-phosphate isomerase, gene pgi (BVU_4109), UniProt A6L7P7, EC 5.3.1.9
  alpha-D-glucose 6-phosphate = beta-D-fructose 6-phosphate [RHEA:11816]
  Location: Cytoplasm
  Function: Catalyzes the reversible isomerization of glucose-6-phosphate to fructose-6-phosphate.
  Evidence for the pathway: by sequence model

Sub-pathway: D-glyceraldehyde 3-phosphate from glycerone phosphate
Step 1 of 1: Triosephosphate isomerase, gene tpiA (BVU_0466), UniProt A6KXL2, EC 5.3.1.1
  D-glyceraldehyde 3-phosphate = dihydroxyacetone phosphate [RHEA:18585]
  Location: Cytoplasm
  Function: Involved in the gluconeogenesis. Catalyzes stereospecifically the conversion of dihydroxyacetone phosphate (DHAP) to D-glyceraldehyde-3-phosphate (G3P).
  Evidence for the pathway: by sequence model

Sub-pathway: pyruvate from D-glyceraldehyde 3-phosphate
Step 3 of 5: 2,3-bisphosphoglycerate-independent phosphoglycerate mutase, gene gpmI (BVU_1375), UniProt A6L050, EC 5.4.2.12
  (2R)-2-phosphoglycerate = (2R)-3-phosphoglycerate [RHEA:15901]
  Cofactors: Mn(2+)
  Function: Catalyzes the interconversion of 2-phosphoglycerate and 3-phosphoglycerate.
  Evidence for the pathway: by sequence model
Step 4 of 5: Enolase, gene eno (BVU_2641), UniProt A6L3M9, EC 4.2.1.11
  (2R)-2-phosphoglycerate = phosphoenolpyruvate + H2O [RHEA:10164]
  Cofactors: Mg(2+)
  Location: Cytoplasm. Secreted. Cell surface
  Evidence for the pathway: by sequence model

Pathway: glycolysis (carbohydrate degradation) in Phocaeicola vulgatus (strain ATCC 8482 / DSM 1447 / JCM 5826 / CCUG 4940 / NBRC 14291 / NCTC 11154) (Bacteroides vulgatus).
